captax
Homo sapiens, Comparative Toxicogenomics Database, MeSH C005563

Captax results in increased expression of mRNA:
- AMPD3, FTH1, FTL, MYC, NQO1, SEL1L3, SLC7A11, SQSTM1, TRIM16L, TXNRD1 (PMID 24211530)
- CCR2, CCR5, CXCL1, CXCL8, HMOX1, IL7R, PMAIP1, RGS1 (PMID 20713136)
- ATF3, DNAJB4, GCLM, HSPA6 (PMID 23999411)
- AKR1C2, CYP1A1, GCLC (PMID 20491607)
- IL1A, IL1B (PMID 33715048)
- MIR146A (PMID 37326882)
- MMP9 (PMID 22952646)

Captax results in increased expression of protein:
- CXCL8, VEGFA (PMID 25617811)
- ENPP2, MMP9 (PMID 22952646)
- CD86 (PMID 12423654)
- F3 (PMID 25569083)
- H2AX (PMID 35279910)
- IL18 (PMID 23063874)

Captax results in decreased expression of mRNA:
- CCL2, NOTCH3 (PMID 20713136)
- CREB1, TNF (PMID 20385217)
- SYNE2, TNNT2 (PMID 24211530)
- CXCL14 (PMID 31734321)

Captax results in increased secretion of protein:
- CCL4 (PMID 16314067)
- IL1B (PMID 33715048)

Captax results in decreased activity of protein:
- DIO1 (PMID 29228274)
- TPO (PMID 31629072)

Captax results in increased activity of promoter:
- AKR1C2 (PMID 21195160)

Captax results in decreased expression of protein:
- CXCL14 (PMID 31734321)

Captax affects the expression of mRNA:
- NFKB1 (PMID 20385217)

Interactions in context:
- [captax co-treated with lipopolysaccharide, E. coli O26-B6] results in decreased expression of CXCL8 mRNA (PMID 29594315)
- 1-aminobenzotriazole inhibits the reaction [captax results in increased expression of H2AX protein] (PMID 35279910)
- 2-morpholin-4-yl-6-thianthren-1-yl-pyran-4-one inhibits the reaction [captax results in increased expression of H2AX protein] (PMID 35279910)
- Acetylcysteine inhibits the reaction [captax results in increased expression of H2AX protein] (PMID 35279910)
- Disulfiram inhibits the reaction [captax results in increased expression of H2AX protein] (PMID 35279910)
- captax inhibits the reaction [SLC5A5 protein results in increased uptake of Iodine] (PMID 27979590)
- captax binds to and results in decreased activity of TPO protein (PMID 26865668)

Effects on cell and tissue processes:
- 2-morpholin-4-yl-6-thianthren-1-yl-pyran-4-one inhibits the reaction [[captax results in increased DNA catabolic process, endonucleolytic] which results in increased expression of H2AX protein], in Ureter, Cell Line (PMID 35279910)
- 2-morpholin-4-yl-6-thianthren-1-yl-pyran-4-one inhibits the reaction [[captax results in increased DNA catabolic process, endonucleolytic] which results in increased expression of H2AX protein], in Hepatocytes, Cell Line (PMID 35279910)
- captax results in increased DNA catabolic process, endonucleolytic, in Ureter, Cell Line (PMID 35279910)
- captax results in increased DNA catabolic process, endonucleolytic, in Hepatocytes, Cell Line (PMID 35279910)
- [captax results in increased DNA catabolic process, endonucleolytic] which results in increased expression of H2AX protein, in Ureter, Cell Line (PMID 35279910)
- [captax results in increased DNA catabolic process, endonucleolytic] which results in increased expression of H2AX protein, in Hepatocytes, Cell Line (PMID 35279910)
- captax results in increased keratinocyte activation, in Keratinocytes, Cell Line (PMID 26796489)
- captax results in increased positive regulation of transcription from RNA polymerase II promoter in response to oxidative stress, in Keratinocytes, Cell Line (PMID 26796489, 32335162)
- Acetylcysteine inhibits the reaction [[captax affects reactive oxygen species metabolic process] which results in increased abundance of Reactive Oxygen Species], in Ureter, Cell Line, Intracellular Space (PMID 35279910)
- captax affects reactive oxygen species metabolic process, in Ureter, Cell Line, Intracellular Space (PMID 35279910)
- captax affects reactive oxygen species metabolic process, in Hepatocytes, Cell Line, Intracellular Space (PMID 35279910)
- [captax affects reactive oxygen species metabolic process] which results in increased abundance of Reactive Oxygen Species, in Ureter, Cell Line (PMID 35279910)
- [captax affects reactive oxygen species metabolic process] which results in increased abundance of Reactive Oxygen Species, in Ureter, Cell Line, Intracellular Space (PMID 35279910)
- [captax affects reactive oxygen species metabolic process] which results in increased abundance of Reactive Oxygen Species, in Hepatocytes, Cell Line, Intracellular Space (PMID 35279910)
- Disulfiram inhibits the reaction [[captax affects reactive oxygen species metabolic process] which results in increased abundance of Reactive Oxygen Species], in Ureter, Cell Line, Intracellular Space (PMID 35279910)
- Disulfiram inhibits the reaction [[captax affects reactive oxygen species metabolic process] which results in increased abundance of Reactive Oxygen Species], in Hepatocytes, Cell Line, Intracellular Space (PMID 35279910)
- captax affects response to oxidative stress, in Bronchi, Epithelial Cells, Cell Line (PMID 24211530)
